# Granulocytes
Organism: Homo sapiens
Source: CellTypist, cell type

Members (14):
1. ADCYAP1, CPA3, CTAG2, DEFA3, KIT, LCN2, MMP8, ORM1, PAGE5, SLC45A3, SYCP1, SYN3, TRBV11-3, XCR1